FAS1 (SGD:S000001665)
Organism: Saccharomyces cerevisiae S288C
Type: Gene Ontology causal activity model

Annotated activities:
- FAS1 has (3R)-hydroxyacyl-[acyl-carrier-protein] dehydratase activity [mutant phenotype: PMID 1100391]
- FAS1 has [acyl-carrier-protein] S-acetyltransferase activity [direct assay: PMID 374077]
- FAS1 has [acyl-carrier-protein] S-malonyltransferase activity [direct assay: PMID 374077]
- FAS1 has enoyl-[acyl-carrier-protein] reductase (NADPH) activity [direct assay: PMID 374077]
- FAS1 acts in long-chain fatty acid biosynthetic process [mutant phenotype: PMID 1735446]
- FAS1 has palmitoyltransferase activity [mutant phenotype: PMID 1100391]
Other statements:
- (3R)-hydroxyacyl-[acyl-carrier-protein] dehydratase activity
- FAS1 (contributes to fatty acid synthase activity) [mutant phenotype: PMID 1100391]
- FAS1 (located in cytoplasm) [high throughput direct assay: PMID 14562095]
- FAS1 (located in cytosol) [direct assay: PMID 6025308]
- FAS1 (located in lipid droplet) [direct assay: PMID 17803462]
- FAS1 (located in mitochondrion) [high throughput direct assay: PMID 16823961]
- FAS1 (part of fatty acid synthase complex) [direct assay: PMID 65153]
- [acyl-carrier-protein] S-acetyltransferase activity
- [acyl-carrier-protein] S-malonyltransferase activity
- enoyl-[acyl-carrier-protein] reductase (NADPH) activity